Candidate Homo sapiens genes, from OCR of the figure and alias matching: PTK2, PIK3CA, PIK3CB, PIK3CD, PIK3CG, PIK3R3, PIK3R4, PIK3R5, PIK3R6, PIK3R1, PIK3R2, AKT1, AKT2, AKT3, MAPK8, MAPK9, MAPK10, EPHB2, MAPK1, MAPK3, NOS3, ENO4, JUN

Caption: Proposed model for FAK-dependent mechanism for the effects of CD151. CD151, through formation of the CD151-integrin complex as a functional unit, activates signaling molecules. Overexpression of CD151 leads to the activation of FAK on Tyr397 and Tyr925. Subsequently, activated FAK397 activates the PI3K/Akt/eNOS pathway, and more NO is produced. Alternately, activated FAK397 and FAK925 contribute to the activation of the MAPK pathway, and ERK and JNK both are phosphorylated and activated. In this process, p38MAPK may not be involved. Whether CD151 promotes angiogenesis through activation of MAPKs remains to be tested.
Paper: CD151 Gene Delivery after Myocardial Infarction Promotes Functional Neovascularization and Activates FAK Signaling. Houjuan Zuo, et al. Mol Med. 2009 Sep-Oct;15(9-10):307-315. PMC2710288, F6
Pathway figure: Proposed model for FAK-dependent mechanism for the effects of CD151
